MNXR167873: palmitoyl-CoA hydrolase

Reaction: 2-methylpropanoyl-CoA + H2O = 2-methylpropanoate + H(+) + CoA
Mass and charge balanced.
Compounds:
- 2-methylpropanoyl-CoA (MNXM1104531; chebi:57338), C25H38N7O17P3S, charge -4, SMILES CC(C)C(=O)SCCNC(=O)CCNC(=O)[C@H](O)C(C)(C)COP(=O)([O-])OP(=O)([O-])OC[C@H]1O[C@@H](N2C=NC3=C2N=CN=C3N)[C@H](O)[C@@H]1OP(=O)([O-])[O-]
- H2O (WATER; mnx:WATER), H2O, charge 0, SMILES [H]O[H]
- 2-methylpropanoate (MNXM1137660; chebi:48944), C4H7O2, charge -1, SMILES CC(C)C(=O)[O-]
- H(+) (MNXM1; mnx:PROTON), H, charge 1, SMILES [H+]
- CoA (MNXM727276; chebi:57287), C21H32N7O16P3S, charge -4, SMILES CC(C)(COP(=O)([O-])OP(=O)([O-])OC[C@H]1O[C@@H](N2C=NC3=C2N=CN=C3N)[C@H](O)[C@@H]1OP(=O)([O-])[O-])[C@@H](O)C(=O)NCCC(=O)NCCS
EC numbers: 3.1.2.2 (palmitoyl-CoA hydrolase)

The same reaction in each source database:
- MetaCyc RXN-21793: isobutanoyl-CoA + H2O => isobutanoate + coenzyme A + H+
- Rhea 40799: 2-methylpropanoyl-CoA + H2O = 2-methylpropanoate + CoA + H(+)
- SABIO-RK 15949: H2O + 2-Methylpropanoyl-CoA = Coenzyme A + Isobutanoate
